SARS-CoV-2/autophagy
Organism: Homo sapiens, Severe acute respiratory syndrome coronavirus 2
Type: Gene Ontology causal activity model

Activities in causal order:
1. protein sequestering activity, enabled by 3a [PMID 33422265]
   input: VPS39 [PMID 33422265]
   occurs in: late endosome [PMID 33422265]
   directly negatively regulates (-) step 2 (VPS39 molecular adaptor activity) [PMID 33422265]
2. molecular adaptor activity, enabled by VPS39 [PMID 24554770]
   input: STX17 [PMID 24554770]
   occurs in: late endosome [PMID 33422265]
   part of: autophagosome-lysosome fusion [PMID 33422265]
   directly positively regulates (+) step 3 (STX17 SNAP receptor activity)
3. SNAP receptor activity, enabled by STX17 [PMID 23217709]
   occurs in: autophagosome membrane [PMID 23217709]
   part of: autophagosome-lysosome fusion [PMID 37821429]

Gene products: 3a, STX17, VPS39